EC 7.5.2.B8: ABC-type D-glucose transporter (BRENDA)

Albers, S.V.; Elferink,.MG.; Charlebois, R.L.; Sensen, C.W.; Driessen, A.J.; Konings, W.N. Glucose transport in the extremely thermoacidophilic Sulfolobus solfataricus involves a high-affinity membrane-integrated binding protein (1999), J. Bacteriol., 181, 4285-4291.
Organisms: Saccharolobus solfataricus
Protein: glcV (Q97UY8)
Substrates and products: ATP + H2O + D-glucose/out -> ADP + phosphate + D-glucose/in
Metals and ions: Mg2+ (high-resolution structures of the enzymeADP-Mg2+ and GlcVAMPPNP-Mg2+ complexes provide a detailed view of the residues involved in the binding of the nucleotide and the magnesium ion)
Crystal structure: high-resolution crystal structures of the enzyme in different states along its catalytic cycle: distinct monomeric nucleotide-free states and monomeric complexes with ADP-Mg2+ as a product-bound state, and with AMPPNP-Mg2+ as an ATP-like bound state. The structure of the enzyme consists of a typical ABC-ATPase domain, comprising two subdomains, connected by a linker region to a C-terminal domain of unknown function
Names used: ABC-ATPase GlcV

Verdon, G.; Albers, S.V.; Dijkstra, B.W.; Driessen, A.J.; Thunnissen, A.M. Crystal structures of the ATPase subunit of the glucose ABC transporter from Sulfolobus solfataricus: nucleotide-free and nucleotide-bound conformations (2003), J. Mol. Biol., 330, 343-358.
Organisms: Saccharolobus solfataricus
Protein: glcV (Q97UY8)
Substrates and products: ATP + H2O + D-glucose/out -> ADP + phosphate + D-glucose/in
Localisation: membrane (bound to)
Post-translational modification: glycoprotein
Subunits: x * 65000, SDS-PAGE
Molecular weight: 65000 Da (non-denaturing PAGE)

Verdon, G.; Albers, S.V.; van Oosterwijk, N.; Dijkstra, B.W.; Driessen, A.J.; Thunnissen, A.M. Formation of the productive ATP-Mg2+-bound dimer of GlcV, an ABC-ATPase from Sulfolobus solfataricus (2003), J. Mol. Biol., 334, 255-267.
Organisms: Saccharolobus solfataricus
Protein: glcV (Q97UY8)
Substrates and products: ATP + H2O + D-glucose/out -> ADP + phosphate + D-glucose/in
Variants: E166A (mutants shows no significant activity, and shows dimerization in the presence of ATP-Mg2+); E166Q (mutant lost about 80% of the wild-type activity, it shows dimerization in the presence of ATP-Mg2+ or ATP alone); G144A (mutant is completely inactive and fails to dimerize, indicating an essential role of this residue in stabilizing the productive dimeric state. Although the E166A and G144A mutants each alone are inactive, they produce an active heterodimer, showing that disruption of one active site can be tolerated); S142A (mutant retains considerable activity, and is able to dimerize, thus implying that the interaction of the serine with ATP is not essential for dimerization and catalysis. Although the E166A and G144A mutants each alone are inactive, they produce an active heterodimer, showing that disruption of one active site can be tolerated)
Subunits: dimer (binding of ATP and Mg2+ to monomeric GlcV results in the formation of a productive dimer); monomer (isolated enzyme behaves apparently as a monomer in the presence of ATP-Mg2+, AMPPNP-Mg2+ or ATP alone)
Molecular weight: 40000 Da (in absence of nucleotide-Mg2+, monomer, gel filtration); 60000 Da (dimer, this molecular mass of 60 kDa can be explained by the occurrence of a fast equilibrium between monomeric and dimeric states, gel filtration)
pH optimum: 6.5 (assay at)
Temperature optimum: 70 °C (assay at)
Crystal structure: Crystals of the G144A mutant are grown by microseeding from wild-type GlcV crystals in hanging-drop vapour-diffusion
Names used: ABC transporter, ATP binding protein (glucose); ABC-ATPase GlcV

Verdon, G.; Albers, S.V.; Dijkstra, B.W.; Driessen, A.J.; Thunnissen, A.M. Purification, crystallization and preliminary X-ray diffraction analysis of an archaeal ABC-ATPase (2002), Acta Crystallogr. Sect. D, 58, 362-365.
Organisms: Saccharolobus solfataricus, Saccharolobus solfataricus P2
Protein: glcV (Q97UY8) (ABC-ATPase of the glucose ABC transport system) [Saccharolobus solfataricus, Saccharolobus solfataricus P2]
Natural substrates and products: ATP + H2O + monosaccharide/out -> ADP + phosphate + monosaccharide/in [Saccharolobus solfataricus, Saccharolobus solfataricus P2]
Function: physiological function (glucose uptake is mediated by an ABC transport system) [Saccharolobus solfataricus]
Crystal structure: crystals of GlcV could be grown by microseeding in hanging-drop vapour diffusion setups. The crystals appear overnight and grow to final dimensions of 0.1 * 0.05 * 0.45 mm in two weeks at 20°C [Saccharolobus solfataricus]
Cloning: overproduced in Escherichia coli as a soluble protein [Saccharolobus solfataricus]
Names used: GlcV [Saccharolobus solfataricus]; SSO2850 (locus name) [Saccharolobus solfataricus]

Pretz, M.G.; Albers, S.V.; Schuurman-Wolters, G.; Tampé, R.; Driessen, A.J.; van der Does, C. Thermodynamics of the ATPase cycle of GlcV, the nucleotide-binding domain of the glucose ABC transporter of Sulfolobus solfataricus (2006), Biochemistry, 45, 15056-15067.
Organisms: Saccharolobus solfataricus, the wild-type enzyme has a conserved domain structure with two membrane-spanning domains that form the transport channel and two cytosolic nucleotide-binding domains that energize the transport reaction. Binding of ATP to the nucleotide-binding domain monomer results in formation of a nucleotide-binding domain dimer. Hydrolysis of the ATP drives the dissociation of the dimer. The mutant enzyme is unable to dimerize
Substrates and products: ATP + H2O + D-glucose/out -> ADP + phosphate + D-glucose/in [Saccharolobus solfataricus]
Variants: E166A (the wild-type enzyme has a conserved domain structure with two membrane-spanning domains that form the transport channel and two cytosolic nucleotide-binding domains that energize the transport reaction. Binding of ATP to the nucleotide-binding domain monomer results in formation of a nucleotide-binding domain dimer. Hydrolysis of the ATP drives the dissociation of the dimer. The mutant enzymed is defective in dimer dissociation) [Saccharolobus solfataricus]; G144A [the wild-type enzyme has a conserved domain structure with two membrane-spanning domains that form the transport channel and two cytosolic nucleotide-binding domains that energize the transport reaction. Binding of ATP to the nucleotide-binding domain monomer results in formation of a nucleotide-binding domain dimer. Hydrolysis of the ATP drives the dissociation of the dimer. The mutant enzyme is unable to dimerize]; Saccharolobus solfataricus []
Cloning: wild-type nucleotide-binding domains GlcV and the E166A and G144A mutant are expressed in Escherichia coli [Saccharolobus solfataricus]
Names used: glucose ABC transporter [Saccharolobus solfataricus]